Pathway figure: Hepatic cell death pathway and liver injury in response to high fat diet exposure
Paper: The Role of the Gut Microbiome in Nonalcoholic Fatty Liver Disease. Sanjoy Roychowdhury, et al. Med Sci (Basel). 2018 Jun;6(2):47. PMC6024579, F2
Possible Homo sapiens genes, matched automatically to the figure's text: FAS, TNF, FADD, CASP3, IL1B, CASP8

Caption: Hepatic cell death pathway and liver injury in response to high fat diet exposure. A HFD induces multiple cell death mechanisms including both caspase-dependent apoptosis and RIP3-driven necroptosis in the liver. Inhibition of RIP3 exacerbates hepatocyte apoptosis following exposure to a HFD, and thus aggravates liver injury and inflammation. A high-fat diet also induces apoptosis in adipocytes. Adipocyte apoptosis drives monocyte/macrophage infiltration, as well as impairs glucose homeostasis. Reprinted with permission, Cleveland Clinic Center for Medical Art & Photography © 2015–2018. All Rights Reserved. Illustration by David Schumick, BS, CMI.
